# PLEKHM2
Organism: Homo sapiens
Identifier: Q8IWE5
Protein name: Pleckstrin homology domain-containing family M member 2

Regulation collected from pathway and interaction resources:
- SMARCA4 (SWI/SNF-related matrix-associated actin-dependent regulator of chromatin subfamily A member 4) regulates transcription of PLEKHM2 [PAZAR; PMID 19505939]
- Binding partners, no direction known: SLC39A1 [HPRD, SPIKE; PMID 16169070, 17145710]

Intercellular roles and location: intracellular